Kuwahara2010_Fimbriation_Switch_37C (BioModels MODEL1004010001)

Publication: PMID 20361050

This the detailed model for 37°C from the article:
Temperature Control of Fimbriation Circuit Switch in Uropathogenic Escherichia coli : Quantitative Analysis via Automated Model Abstraction.
Hiroyuki Kuwahara, Chris J. Myers and Michael S. Samoilov PLoS Comput Biol. 2010 6(3): e1000723. doi: 10.1371/journal.pcbi.1000723 ,
Abstract:
Uropathogenic Escherichia coli (UPEC) represent the predominant cause of urinary tract infections (UTIs). A key UPEC molecular virulence mechanism is type 1 fimbriae, whose expression is controlled by the orientation of an invertible chromosomal DNA element—the fim switch. Temperature has been shown to act as a major regulator of fim switching behavior and is overall an important indicator as well as functional feature of many urologic diseases, including UPEC host-pathogen interaction dynamics. Given this panoptic physiological role of temperature during UTI progression and notable empirical challenges to its direct in vivo studies, in silico modeling of corresponding biochemical and biophysical mechanisms essential to UPEC pathogenicity may significantly aid our understanding of the underlying disease processes. However, rigorous computational analysis of biological systems, such as fim switch temperature control circuit, has hereto presented a notoriously demanding problem due to both the substantial complexity of the gene regulatory networks involved as well as their often characteristically discrete and stochastic dynamics. To address these issues, we have developed an approach that enables automated multiscale abstraction of biological system descriptions based on reaction kinetics. Implemented as a computational tool, this method has allowed us to efficiently analyze the modular organization and behavior of the E. coli fimbriation switch circuit at different temperature settings, thus facilitating new insights into this mode of UPEC molecular virulence regulation. In particular, our results suggest that, with respect to its role in shutting down fimbriae expression, the primary function of FimB recombinase may be to effect a controlled down-regulation (rather than increase) of the ON-to-OFF fim switching rate via temperature-dependent suppression of competing dynamics mediated by recombinase FimE. Our computational analysis further implies that this down-regulation mechanism could be particularly significant inside the host environment, thus potentially contributing further understanding toward the development of novel therapeutic approaches to UPEC-caused UTIs.
This model is parametrized for 37°C. Some parameters and initial conditions are temperature dependent and have to be changed to simulate other conditions as listed in table 4 (doi: 10.1371/journal.pcbi.1000723.t004 ), table 5(doi: 10.1371/journal.pcbi.1000723.t005 ) and 6(doi: 10.1371/journal.pcbi.1000723.t006 ) and supplement S1 (doi: 10.1371/journal.pcbi.1000723.s001 ) of the publication.


Species
- FimE: initial 31
- FimB: initial 100
- Lrp: initial 5
- IHF: initial 10
- HNS: initial 20000
- RNAP: initial 30
- switch: initial 0
- PfimE: initial 1
- PfimB: initial 1
- s4: initial 0
- PfimB_RNAP: initial 0
- PfimE_HNS: initial 0
- Prom: initial 1
- s6: initial 0
- s25: initial 0
- s22: initial 0
- s21: initial 0
- s23: initial 0
- s19: initial 0
- s8: initial 0
- PfimE_RNAP: initial 0
- PfimB_HNS: initial 0
- s17: initial 0
- s20: initial 0
- s7: initial 0
- s5: initial 0
- s2: initial 0
- s26: initial 0
- s3: initial 0
- s18: initial 0
- s24: initial 0

Reactions
1. r19: FimE + 2 Lrp + Prom <=> s19
   rate = kf_r19 * Lrp^2 * Prom * FimE - kr_r19 * s19
2. r8: IHF + 3 Lrp + Prom + FimB <=> s8
   rate = kf_r8 * FimB * Lrp^3 * IHF * Prom - kr_r8 * s8
3. prod6: s6 => switch + s6
   rate = k_prod6 * s6
4. r22: 3 Lrp + Prom + FimB <=> s22
   rate = kf_r22 * Lrp^3 * Prom * FimB - kr_r22 * s22
5. prod5: s5 => s5 + switch
   rate = k_prod5 * s5
6. r26: IHF + 3 Lrp + Prom <=> s26
   rate = kf_r26 * Lrp^3 * IHF * Prom - kr_r26 * s26
7. r17: FimE + Prom <=> s17
   rate = kf_r17 * FimE * Prom - kr_r17 * s17
8. r2: IHF + Prom <=> s2
   rate = kf_r2 * IHF * Prom - kr_r2 * s2
9. r4: IHF + Prom + FimB <=> s4
   rate = kf_r4 * IHF * FimB * Prom - kr_r4 * s4
10. r7: 2 Lrp + IHF + Prom + FimB <=> s7
   rate = kf_r7 * Prom * IHF * Lrp^2 * FimB - kr_r7 * s7
11. r23: 2 Lrp + Prom <=> s23
   rate = kf_r23 * Lrp^2 * Prom - kr_r23 * s23
12. prod4: s4 => s4 + switch
   rate = k_prod4 * s4
13. r24: 3 Lrp + Prom <=> s24
   rate = kf_r24 * Lrp^3 * Prom - kr_r24 * s24
14. r3: FimE + IHF + Prom <=> s3
   rate = kf_r3 * FimE * IHF * Prom - kr_r3 * s3
15. r25: IHF + 2 Lrp + Prom <=> s25
   rate = kf_r25 * Lrp^2 * Prom * IHF - kr_r25 * s25
16. r18: Prom + FimB <=> s18
   rate = kf_r18 * FimB * Prom - kr_r18 * s18
17. prod3: s3 => switch + s3
   rate = k_prod3 * s3
18. prod8: s8 => s8 + switch
   rate = k_prod8 * s8
19. r5: FimE + 2 Lrp + IHF + Prom <=> s5
   rate = kf_r5 * IHF * FimE * Lrp^2 * Prom - kr_r5 * s5
20. prod7: s7 => s7 + switch
   rate = k_prod7 * s7
21. r21: 2 Lrp + Prom + FimB <=> s21
   rate = kf_r21 * Lrp^2 * FimB * Prom - kr_r21 * s21
22. r20: FimE + 3 Lrp + Prom <=> s20
   rate = kf_r20 * FimE * Lrp^3 * Prom - kr_r20 * s20
23. r6: FimE + 3 Lrp + IHF + Prom <=> s6
   rate = kf_r6 * IHF * FimE * Prom * Lrp^3 - kr_r6 * s6
24. Deg_FimB: FimB => (nothing)
   rate = k_Deg_FimB * FimB
25. r_PfimB_HNS: PfimB + HNS <=> PfimB_HNS
   rate = kf_r_PfimB_HNS * PfimB * HNS - kr_r_PfimB_HNS * PfimB_HNS
26. Prod_FimB: PfimB_RNAP => FimB + PfimB_RNAP
   rate = k_Prod_FimB * PfimB_RNAP
27. r_PfimE_HNS: PfimE + HNS <=> PfimE_HNS
   rate = kf_r_PfimE_HNS * PfimE * HNS - kr_r_PfimE_HNS * PfimE_HNS
28. r_PfimE_RNAP: RNAP + PfimE <=> PfimE_RNAP
   rate = kf_r_PfimE_RNAP * PfimE * RNAP - kr_r_PfimE_RNAP * PfimE_RNAP
29. Deg_FimE: FimE => (nothing)
   rate = k_Deg_FimE * FimE
30. r_PfimB_RNAP: RNAP + PfimB <=> PfimB_RNAP
   rate = kf_r_PfimB_RNAP * PfimB * RNAP - kr_r_PfimB_RNAP * PfimB_RNAP
31. Prod_FimE: PfimE_RNAP => FimE + PfimE_RNAP
   rate = k_Prod_FimE * PfimE_RNAP

Parameters
PfimE_total = 1; kf_r_PfimE_RNAP = 0.333333; kr_r_PfimE_RNAP = 10; kf_r_PfimE_HNS = 0.00552486; kr_r_PfimE_HNS = 10; k_Prod_FimE = 0.666667; k_Deg_FimE = 0.001625; PfimB_total = 1; k_Prod_FimB = 0.666667; kf_r_PfimB_RNAP = 0.333333; kr_r_PfimB_RNAP = 10; kf_r_PfimB_HNS = 0.001
kr_r_PfimB_HNS = 10; k_Deg_FimB = 0.001625; Prom_total = 1; k_prod3 = 6.53e-08; k_prod4 = 6.5e-07; k_prod5 = 0.0003; k_prod6 = 8e-05; k_prod7 = 3.7e-06; k_prod8 = 7.5e-07; kf_r2 = 1.41884; kf_r3 = 0.0155555; kf_r4 = 0.0155555
kf_r5 = 0.00122395; kf_r6 = 0.000558342; kf_r7 = 0.00122395; kf_r8 = 0.000558342; kf_r17 = 0.0109635; kf_r18 = 0.0109635; kf_r19 = 0.000862637; kf_r20 = 0.000393519; kf_r21 = 0.000862637; kf_r22 = 0.000393519; kf_r23 = 0.0786826; kf_r24 = 0.0358936
kf_r25 = 0.111638; kf_r26 = 0.0509273; kr_r2 = 1; kr_r3 = 1; kr_r4 = 1; kr_r5 = 1; kr_r6 = 1; kr_r7 = 1; kr_r8 = 1; kr_r17 = 1; kr_r18 = 1; kr_r19 = 1
kr_r20 = 1; kr_r21 = 1; kr_r22 = 1; kr_r23 = 1; kr_r24 = 1; kr_r25 = 1; kr_r26 = 1